Tbx3 (MGI:MGI:98495)
Organism: Mus musculus
Type: Gene Ontology causal activity model

Annotated activities:
- Tbx3 has DNA-binding transcription factor activity [direct assay: PMID 17473172]
- Tbx3 acts causally upstream of or within limbic system development (results in development of embryo) [mutant phenotype: PMID 17473172]
- Tbx3 acts causally upstream of or within negative regulation of DNA-templated transcription (input Scn5a) [mutant phenotype: PMID 17473172]
- Tbx3 acts causally upstream of or within negative regulation of DNA-templated transcription (input Gja1) [mutant phenotype: PMID 17473172]
- Tbx3 acts causally upstream of or within sinoatrial node cell development (results in development of heart) [mutant phenotype: PMID 19096026]
- Tbx3 acts causally upstream of or within stem cell population maintenance (occurs in liver; acts on population of hepatic stem cell) [mutant phenotype: PMID 18356246]
- Tbx3 acts causally upstream of or within mammary gland development (results in development of embryo) [mutant phenotype: PMID 17473172]
- Tbx3 acts causally upstream of or within embryonic hindlimb morphogenesis [mutant phenotype: PMID 23844108]
- Tbx3 acts causally upstream of or within limb morphogenesis [mutant phenotype: PMID 12668638]
- Tbx3 acts causally upstream of or within positive regulation of DNA-templated transcription (input Lbh) [mutant phenotype: PMID 17473172]
- Tbx3 acts causally upstream of or within mammary gland development [mutant phenotype: PMID 12668638]
- Tbx3 acts causally upstream of or within negative regulation of DNA-templated transcription (input Smpx) [mutant phenotype: PMID 17473172]
- Tbx3 acts causally upstream of or within heart morphogenesis [mutant phenotype: PMID 17473172]
- Tbx3 acts causally upstream of or within embryonic digit morphogenesis [mutant phenotype: PMID 23844108]
- Tbx3 acts causally upstream of or within mammary placode formation (results in formation of anatomical entity mammary gland) [genetic interaction: PMID 16222716]
- Tbx3 acts causally upstream of or within atrioventricular bundle cell differentiation (occurs in heart; results in acquisition of features of cardiac muscle cell) [mutant phenotype: PMID 18467625]
- Tbx3 acts causally upstream of or within branching involved in mammary gland duct morphogenesis [mutant phenotype: PMID 16222716]
- Tbx3 acts causally upstream of or within specification of animal organ position [direct assay: PMID 17071745]
- Tbx3 acts causally upstream of or within negative regulation of DNA-templated transcription (input Gja5) [mutant phenotype: PMID 17473172]
- Tbx3 acts causally upstream of or within mammary gland development (results in development of mammary gland duct) [mutant phenotype: PMID 16222716]
- Tbx3 acts causally upstream of or within animal organ morphogenesis [sequence orthology: PMID 9207801]
- Tbx3 acts causally upstream of or within positive regulation of stem cell proliferation [mutant phenotype: PMID 18356246]
- Tbx3 acts causally upstream of or within heart looping [mutant phenotype: PMID 17460765]
- Tbx3 acts causally upstream of or within negative regulation of DNA-templated transcription [direct assay: PMID 11748239]
- Tbx3 acts causally upstream of or within negative regulation of transcription by RNA polymerase II [sequence orthology: GO_REF:0000008]
- Tbx3 acts causally upstream of or within outflow tract morphogenesis [mutant phenotype: PMID 18723448]
- Tbx3 acts causally upstream of or within embryonic heart tube development [mutant phenotype: PMID 23844108]
- Tbx3 acts causally upstream of or within cellular senescence [direct assay: PMID 11748239]
- Tbx3 acts causally upstream of or within roof of mouth development (results in development of secondary palate) [genetic interaction: PMID 19769959]
- Tbx3 acts causally upstream of or within negative regulation of epithelial cell differentiation (occurs in common bile duct) [mutant phenotype: PMID 18356246]
- Tbx3 acts causally upstream of or within forelimb morphogenesis [sequence orthology: PMID 9207801]
- Tbx3 acts causally upstream of or within cardiac muscle cell fate commitment (occurs in heart; results in commitment to cardiac muscle cell) [mutant phenotype: PMID 18467625]
- Tbx3 acts causally upstream of or within ventricular septum morphogenesis [mutant phenotype: PMID 18467625]
- Tbx3 acts causally upstream of or within in utero embryonic development [mutant phenotype: PMID 17473172]
- Tbx3 acts causally upstream of or within mammary placode formation [direct assay: PMID 17071745]
- Tbx3 acts causally upstream of or within blood vessel development [mutant phenotype: PMID 12668638]
- Tbx3 acts causally upstream of or within cardiac muscle cell differentiation (occurs in heart atrium) [mutant phenotype: PMID 17234970]
- Tbx3 acts causally upstream of or within regulation of cell population proliferation (occurs in outflow tract) [mutant phenotype: PMID 17460765]
- Tbx3 acts causally upstream of or within regulation of cell population proliferation (occurs in atrioventricular canal) [mutant phenotype: PMID 17460765]
- Tbx3 acts causally upstream of or within negative regulation of DNA-templated transcription (input Nppa) [mutant phenotype: PMID 17473172]
Other statements:
- Tbx3 (located in nucleus (part of Rathke's pouch)) [direct assay: PMID 18534921]
- Tbx3 (located in nucleus (part of arcuate nucleus)) [direct assay: PMID 19765559]
- Tbx3 (located in nucleus (part of atrioventricular canal)) [direct assay: PMID 18723448]
- Tbx3 (located in nucleus (part of infundibular recess of 3rd ventricle)) [direct assay: PMID 18534921]
- Tbx3 (located in nucleus (part of pharynx mesenchyme)) [direct assay: PMID 18723448]
- Tbx3 (part of transcription regulator complex) [physical interaction: PMID 18285513]